Reaction: (2S)-liquiritigenin + H(+) + O2 + NADPH = NADP(+) + (2R,3S)-2,4',7-trihydroxyisoflavanone + H2O
Mass and charge balanced.
Compounds:
- (2S)-liquiritigenin (MNXM1370925; chebi:28777), C15H12O4, charge 0, SMILES O=C1C[C@@H](C2=CC=C(O)C=C2)OC2=C1C=CC(O)=C2
- H(+) (MNXM1; mnx:PROTON), H, charge 1, SMILES [H+]
- O2 (MNXM735438; chebi:15379), O2, charge 0, SMILES O=O
- NADPH (MNXM738702; chebi:57783), C21H26N7O17P3, charge -4, SMILES NC(=O)C1=CN([C@@H]2O[C@H](COP(=O)([O-])OP(=O)([O-])OC[C@H]3O[C@@H](N4C=NC5=C4N=CN=C5N)[C@H](OP(=O)([O-])[O-])[C@@H]3O)[C@@H](O)[C@H]2O)C=CC1
- NADP(+) (MNXM5; chebi:58349), C21H25N7O17P3, charge -3, SMILES NC(=O)C1=CC=C[N+]([C@@H]2O[C@H](COP(=O)([O-])OP(=O)([O-])OC[C@H]3O[C@@H](N4C=NC5=C4N=CN=C5N)[C@H](OP(=O)([O-])[O-])[C@@H]3O)[C@@H](O)[C@H]2O)=C1
- (2R,3S)-2,4',7-trihydroxyisoflavanone (MNXM722745; chebi:63325), C15H12O5, charge 0, SMILES O=C1C2=C(C=C(O)C=C2)O[C@@H](O)[C@@H]1C1=CC=C(O)C=C1
- H2O (WATER; mnx:WATER), H2O, charge 0, SMILES [H]O[H]

The same reaction in each source database:
- ModelSEED: NADPH + O2 + H+ + Liquiritigenin = H2O + NADP + 2,7,4'-Trihydroxyisoflavanone

Names: liquiritigenin,NADPH:oxygen oxidoreductase (isoflavanone-forming); 2-hydroxyisoflavanone synthase (ambiguous); CYT93C; IFS; R07777; isoflavonoid synthase; liquiritigenin,NADPH:oxygen oxidoreductase (hydroxylating, aryl migration); RXN-3283.v
EC numbers: 1.14.13.136 (Transferred entry: 1.14.14.87); 1.14.13.86 (Transferred entry: 1.14.13.136)
Source identifiers: ModelSEED rxn07591, ModelSEED rxn23848
MetaNetX MNXR152112
